Reactions recorded in ECMDB (Escherichia coli K-12 MG1655)

galactosyl-(glucosyl)2-(heptosyl)3-Kdo2-lipid A-bisphosphate + UDP-Glucose => Uridine 5'-diphosphate + Hydrogen ion + galactosyl-(glucosyl)3-(heptosyl)3-Kdo2-lipid A-bisphosphate (PW_R003046)
galactosyl-(glucosyl)3-(heptosyl)3-Kdo2-lipid A-bisphosphate + ADP-L-glycero-beta-D-manno-heptose => Hydrogen ion + Adenosine diphosphate + Lipid A-core + ADP (PW_R003047)
L-Glutamic acid + Adenosine triphosphate + L-Cysteine + L-Glutamate => Adenosine diphosphate + Phosphate + Hydrogen ion + gamma-Glutamylcysteine + ADP (PW_R003052)
gamma-Glutamylcysteine + Glycine + Adenosine triphosphate => Hydrogen ion + Phosphate + Adenosine diphosphate + Glutathione + ADP (PW_R003053)
Oxidized glutathione + Hydrogen ion + NADPH + Glutathione disulfide => NADP + 2 Glutathione (PW_R003055)
Carbon dioxide + Water <=> Hydrogen ion + Hydrogen carbonate (PMID 21988831)
Cytidine triphosphate + Hydrogen ion + PA(16:0/16:0) => CDP-1,2-dihexadecanoylglycerol + Pyrophosphate (PMID 21988831)
Bilirubin diglucuronide + Water => Benzyl alcohol + D-glucuronate (PW_R003056)
Bilirubin diglucuronide + Water => D-Glucuronic acid + Ribitol (PW_R003834)
aldehydo-D-glucuronate => D-Fructuronate (PW_R003058)
aldehydo-D-galacturonate => D-tagaturonate + D-Tagaturonate (PW_R003063)
D-Fructuronate + NADH + Hydrogen ion => NAD + D-altronate (PW_R003059)
D-altronate => Water + 2-Dehydro-3-deoxy-D-galactonate + 2-Keto-3-deoxy-D-gluconic acid (PW_R003060)
D-altronate => Water + 2-Dehydro-3-deoxy-D-galactonate + 2-Keto-3-deoxy-D-gluconic acid (PW_R003061)
D-tagaturonate + NADH + Hydrogen ion + D-Tagaturonate => NAD + D-altronate (PW_R003062)
2-Dehydro-3-deoxy-D-galactonate + Adenosine triphosphate + 2-Keto-3-deoxy-D-gluconic acid => Hydrogen ion + 2-Keto-3-deoxy-6-phosphogluconic acid + Adenosine diphosphate + ADP (PW_R003064)
2-Keto-3-deoxy-6-phosphogluconic acid => D-Glyceraldehyde 3-phosphate + Pyruvic acid (PW_R003065)
Cytidine triphosphate + Hydrogen ion + PA(16:0/16:0) => CDP-1,2-dioctadec-11-enoylglycerol + Pyrophosphate (PMID 21988831)
S-Adenosylhomocysteine + Water => Adenine + S-ribosyl-L-homocysteine (PW_R003067)
5'-S-methyl-5'-thioadenosine + Water => 5-Methylthioribose + Adenine (PW_R005167)
S-ribosyl-L-homocysteine => Homocysteine + autoinducer 2 (PW_R003068)
(2R,4S)-2-methyl-2,3,3,4-tetrahydroxytetrahydrofuran + Adenosine triphosphate + (2R,4S)-2-Methyl-2,3,3,4-tetrahydroxytetrahydrofuran => Adenosine diphosphate + Hydrogen ion + (4S)-4-hydroxy-2,3-pentanedione 5-phosphate + ADP (PW_R003071)
(4S)-4-hydroxy-2,3-pentanedione 5-phosphate => 3-hydroxy-2,4-pentanedione 5-phosphate (PW_R003072)
3-hydroxy-2,4-pentanedione 5-phosphate + Coenzyme A => Acetyl-CoA + Dihydroxyacetone phosphate (PW_R003073)
L-Methionine + Water + Adenosine triphosphate => Phosphate + Pyrophosphate (PW_R003074)
L-Methionine + Water + Adenosine triphosphate => Phosphate + Pyrophosphate + S-adenosyl-L-methionine (PW_R003075)
Dihydroxyacetone phosphate + Hydrogen ion + NADPH => NADP + Glycerol 3-phosphate (PW_R003113)
Glycerol 3-phosphate + Ubiquinone-1 => Dihydroxyacetone phosphate + Ubiquinol-1 (PW_R003441)
Cytidine triphosphate + Hydrogen ion + PA(16:0/16:0) => CDP-1,2-Dioctadecanoylglycerol + Pyrophosphate (PMID 21988831)
acyl-[acp] + Glycerol 3-phosphate => a holo-[acyl-carrier protein] + LPA(18:0/0:0) (PW_R003734)
long-chain fatty acyl-CoA + Glycerol 3-phosphate => Coenzyme A + LPA(18:0/0:0) (PW_R003735)
Glycerol 3-phosphate + Octadecenoyl-CoA (N-C18:1CoA) => LPA(18:1(9Z)/0:0) + Coenzyme A (PW_R003815)
Glycerol 3-phosphate + acyl-[acp] => a holo-[acyl-carrier protein]  + LPA(18:1(9Z)/0:0) (PW_R003816)
acyl-[acp] + LPA(18:0/0:0) => PA(18:0/18:0) + a holo-[acyl-carrier protein] (PW_R003736)
long-chain fatty acyl-CoA + LPA(18:0/0:0) => PA(18:0/18:0) + Coenzyme A (PW_R003737)
LPA(18:1(9Z)/0:0) + acyl-[acp] => DG(22:6(4Z,7Z,10Z,13Z,16Z,19Z)/18:1(11Z)/0:0) + a holo-[acyl-carrier protein] (PW_R003813)
LPA(18:1(9Z)/0:0) + Octadecenoyl-CoA (N-C18:1CoA) => DG(22:6(4Z,7Z,10Z,13Z,16Z,19Z)/18:1(11Z)/0:0) + Coenzyme A (PW_R003814)
LPA(18:1(9Z)/0:0) + acyl-[acp] => DG(19:1(9Z)/18:1(9Z)/0:0) + a holo-[acyl-carrier protein] (PW_R003817)
LPA(18:1(9Z)/0:0) + Stearoyl-CoA => DG(19:1(9Z)/18:1(9Z)/0:0) + Coenzyme A (PW_R003818)
Cytidine triphosphate + Hydrogen ion + PA(16:0/16:0) => CDP-1,2-ditetradec-7-enoylglycerol + Pyrophosphate (PMID 21988831)
LPA(18:1(9Z)/0:0) + Stearoyl-CoA => Coenzyme A + DG(18:1(9Z)/18:1(9Z)/0:0) (PW_R003826)
LPA(18:1(9Z)/0:0) + acyl-[acp] => a holo-[acyl-carrier protein]  + DG(18:1(9Z)/18:1(9Z)/0:0) (PW_R003827)
Cytidine triphosphate + Hydrogen ion + PA(18:0/18:0) => Pyrophosphate + CDP-1,2-Dioctadecanoylglycerol (PW_R003738)
DG(22:6(4Z,7Z,10Z,13Z,16Z,19Z)/18:1(11Z)/0:0) + Cytidine triphosphate + Hydrogen ion => CDP-DG(18:1(11Z)/22:6(4Z,7Z,10Z,13Z,16Z,19Z)) + Pyrophosphate (PW_R003812)
DG(19:1(9Z)/18:1(9Z)/0:0) + Hydrogen ion + Cytidine triphosphate => Pyrophosphate + CDP-DG(19:1(9Z)/18:1(9Z)) (PW_R003819)
DG(18:1(9Z)/18:1(9Z)/0:0) + Hydrogen ion + Cytidine triphosphate => Pyrophosphate + CDP-DG(18:1(9Z)/18:0) (PW_R003828)
DG(16:0/10:0/0:0) + Cytidine triphosphate + Hydrogen ion => CDP-DG(16:0/10:0) + Pyrophosphate (PW_R004683)
DG(10:0/10:0/0:0) + Hydrogen ion + Cytidine triphosphate => CDP-DG(10:0/10:0) + Pyrophosphate (PW_R004686)
DG(16:0/12:0/0:0) + Cytidine triphosphate + Hydrogen ion => CDP-DG(16:0/12:0) + Pyrophosphate (PW_R004687)
DG(16:0/15:0/0:0) + Cytidine triphosphate + Hydrogen ion => CDP-DG(16:0/15:0) + Pyrophosphate (PW_R004690)
Cytidine triphosphate + Hydrogen ion + PA(16:0/16:0) => CDP-1,2-ditetradecanoylglycerol + Pyrophosphate (PMID 21988831)
Hydrogen ion + Cytidine triphosphate + CDP-DG(10:0/12:0) => Pyrophosphate + DG(10:0/12:0/0:0) (PW_R004691)
1-hexadecanoyl-2-octadecanoyl-sn-glycerol + Cytidine triphosphate + Hydrogen ion => CDP-DG(16:0/18:0) + Pyrophosphate (PW_R004692)
DG(10:0/12:0/0:0) + Hydrogen ion + Cytidine triphosphate => CDP-DG(10:0/12:0) + Pyrophosphate (PW_R004694)
DG(10:0/15:0/0:0) + Cytidine triphosphate + Hydrogen ion => CDP-DG(10:0/15:0) + Pyrophosphate (PW_R004696)
DG(10:0/16:0/0:0) + Hydrogen ion + Cytidine triphosphate => CDP-DG(10:0/16:0) + Pyrophosphate (PW_R004697)
DG(16:0/19:1(9Z)/0:0) + Cytidine triphosphate + Hydrogen ion => CDP-DG(16:0/19:1(9Z)) + Pyrophosphate (PW_R004698)
DG(16:1(9Z)/10:0/0:0) + Cytidine triphosphate + Hydrogen ion => CDP-DG(16:1(9Z)/10:0) + Pyrophosphate (PW_R004699)
DG(10:0/16:1(9Z)/0:0) + Hydrogen ion + Cytidine triphosphate => CDP-DG(10:0/16:1(9Z)) + Pyrophosphate (PW_R004700)
DG(16:1(9Z)/12:0/0:0) + Cytidine triphosphate + Hydrogen ion => CDP-DG(16:1(9Z)/12:0) + Pyrophosphate (PW_R004703)